# Irr regulon

Organism: Loktanella vestfoldensis SKA53
Source: RegPrecise 3
Regulator type: Transcription factor
Regulation mode: repressor
Size: 11 genes in 4 operons
Method: comparative genomics reconstruction; positions are relative to the first gene's start codon

Regulated operons:
- iscR-sufS-sufB-sufC-sufD-PF04893-PF04893-sufS2. Site: ACCTTAGAAGGATTCTAAACT at -111 (score 5.9). Genes: iscR (SKA53_05183): Iron-sulfur cluster regulator IscR; sufS (SKA53_05178): Cysteine desulfurase (EC 2.8.1.7); sufB (SKA53_05173): Iron-sulfur assembly protein SufB; sufC (SKA53_05168): Iron-sulfur cluster assembly ATPase protein SufC; sufD (SKA53_05163): Iron-sulfur cluster assembly protein SufD; PF04893 (SKA53_05158): hypothetical protein; PF04893 (SKA53_05153): hypothetical protein; sufS2 (SKA53_05148): Cysteine desulfurase (EC 2.8.1.7), SufS subfamily.
- fssA. Site: AGTTTAGAATCGTTCCAAATC at -78 (score 5.9). Genes: fssA (SKA53_14701): putative nifU-like iron-sulphur cluster scaffold protein.
- mbfA. Site: AGATTAGAATCATTCTAAATA at -32 (score 6.1). Genes: mbfA (SKA53_14166): membrane-bound ferritin.
- katG. Site: ATGTTAGAAGGATTCTAAGCG at -85 (score 4.9). Genes: katG (SKA53_14466): Catalase (EC 1.11.1.6) / Peroxidase (EC 1.11.1.7).

Biological process: Iron homeostasis
Effector: Heme
Regulator family: FUR
Regulator locus tag: SKA53_01126
Regulog: Irr - Rhodobacterales
